Pathway: glycolate biosynthesis
Organism: Mesorhizobium japonicum (strain LMG 29417 / CECT 9101 / MAFF 303099) (Mesorhizobium loti (strain MAFF 303099))

Class: Organic acid metabolism

Sub-pathway: glycolate from 2-phosphoglycolate
Step 1 of 1: Phosphoglycolate phosphatase, gene gph (mlr0528), UniProt Q98ML8, EC 3.1.3.18
  2-phosphoglycolate + H2O = glycolate + phosphate [RHEA:14369]
  Cofactors: Mg(2+)
  Evidence for the pathway: by sequence model
